Cell wall integrity and stress response component 2 (WSC2, YNL283C, UniProt P53832)

Organism: Saccharomyces cerevisiae S288C
General function: Rho protein signal transduction

Pathways:
Stress-activated signalling pathways: cell wall stress test 1 (PW007861)

Gene Ontology:
Function: response to heat; Rho protein signal transduction; integral component of membrane; plasma membrane; fungal-type cell wall organization; intracellular; site of polarized growth; transmembrane signaling receptor activity; cellular bud